Pathway figure: Ribosomal profiling workflow
Paper: Genome‐Wide Translatome Analysis Following Low‐Dose Ketamine to Reveal Novel Targets for Antidepressant Treatment. Oliver H. Miller, et al. Synapse. 2025 Nov 18;79(6). PMC12627282, F2

Caption: Ribosomal profiling workflow. After 7 days of handling, mice were injected with saline, low‐dose ketamine (3 mg/kg), or high‐dose ketamine (100 mg/kg) and sacrificed 30 min later. mPFC tissue was collected and rapidly frozen. Tissue was processed to obtain total mRNA (for RNA‐seq) and ribosome‐protected mRNA (for ribosomal profiling), and cDNA libraries were produced and sequenced. cDNA reads were mapped to the mouse genome to assess differentially expressed genes and for gene set pathway analysis. Finally, we manually selected candidate genes based on high fold change, tractability, presumed safety, and novelty
